Thiamine diphosphate biosynthesis in Limosilactobacillus reuteri (strain DSM 20016) (Lactobacillus reuteri)

Class: Cofactor biosynthesis

Member: Probable tRNA sulfurtransferase, gene thiI (Lreu_0503), UniProt A5VIU7, EC 2.8.1.4
  [ThiI sulfur-carrier protein]-S-sulfanyl-L-cysteine + a uridine in tRNA + 2 reduced [2Fe-2S]-[ferredoxin] + ATP + H(+) = [ThiI sulfur-carrier protein]-L-cysteine + a 4-thiouridine in tRNA + 2 oxidized [2Fe-2S]-[ferredoxin] + AMP + diphosphate [RHEA:24176]
  [ThiS sulfur-carrier protein]-C-terminal Gly-Gly-AMP + S-sulfanyl-L-cysteinyl-[cysteine desulfurase] + AH2 = [ThiS sulfur-carrier protein]-C-terminal-Gly-aminoethanethioate + L-cysteinyl-[cysteine desulfurase] + A + AMP + 2 H(+) [RHEA:43340]
  Location: Cytoplasm
  Function: Catalyzes the ATP-dependent transfer of a sulfur to tRNA to produce 4-thiouridine in position 8 of tRNAs, which functions as a near-UV photosensor. Also catalyzes the transfer of sulfur to the sulfur carrier protein ThiS, forming ThiS-thiocarboxylate. This is a step in the synthesis of thiazole, in the thiamine biosynthesis pathway. The sulfur is donated as persulfide by IscS.
  Evidence for the pathway: by sequence model

Sub-pathway: 4-methyl-5-(2-phosphoethyl)-thiazole from 5-(2-hydroxyethyl)-4-methylthiazole
Step 1 of 1: Hydroxyethylthiazole kinase, gene thiM (Lreu_1013), UniProt A5VK99, EC 2.7.1.50
  5-(2-hydroxyethyl)-4-methylthiazole + ATP = 4-methyl-5-(2-phosphooxyethyl)-thiazole + ADP + H(+) [RHEA:24212]
  Cofactors: Mg(2+)
  Evidence for the pathway: by sequence model

Sub-pathway: thiamine phosphate from 4-amino-2-methyl-5-diphosphomethylpyrimidine and 4-methyl-5-(2-phosphoethyl)-thiazole
Step 1 of 1: Thiamine-phosphate synthase, gene thiE (Lreu_1015), UniProt A5VKA1, EC 2.5.1.3
  2-[(2R,5Z)-2-carboxy-4-methylthiazol-5(2H)-ylidene]ethyl phosphate + 4-amino-2-methyl-5-(diphosphooxymethyl)pyrimidine + 2 H(+) = thiamine phosphate + CO2 + diphosphate [RHEA:47844]
  2-(2-carboxy-4-methylthiazol-5-yl)ethyl phosphate + 4-amino-2-methyl-5-(diphosphooxymethyl)pyrimidine + 2 H(+) = thiamine phosphate + CO2 + diphosphate [RHEA:47848]
  4-methyl-5-(2-phosphooxyethyl)-thiazole + 4-amino-2-methyl-5-(diphosphooxymethyl)pyrimidine + H(+) = thiamine phosphate + diphosphate [RHEA:22328]
  Cofactors: Mg(2+)
  Function: Condenses 4-methyl-5-(beta-hydroxyethyl)thiazole monophosphate (THZ-P) and 2-methyl-4-amino-5-hydroxymethyl pyrimidine pyrophosphate (HMP-PP) to form thiamine monophosphate (TMP).
  Evidence for the pathway: by sequence model
